FXR2
Organism: Homo sapiens
Identifier: P51116
Protein name: RNA-binding protein FXR2

Regulation collected from pathway and interaction resources:
Signalling regulators without a cited paper, each activates FXR2: EIF5B, EIF6 [Wang]
NFYA (Nuclear transcription factor Y subunit alpha) induces transcription of FXR2 [FANTOM4, TRRUST, DoRothEA confidence A; PMID 16886907]
NFYB (Nuclear transcription factor Y subunit beta) induces transcription of FXR2 [JASPAR, TRRUST, DoRothEA confidence A; PMID 16886907]
NFYC (Nuclear transcription factor Y subunit gamma) induces transcription of FXR2 [TRRUST, DoRothEA confidence D; PMID 16886907]
NRF1 (Nuclear respiratory factor 1) induces transcription of FXR2 [ENCODE-proximal, FANTOM4, JASPAR, TRRUST, DoRothEA confidence A; PMID 16886907]
PRDM14 (PR domain zinc finger protein 14) regulates transcription of FXR2 [HOCOMOCO, PAZAR, DoRothEA confidence C; PMID 20953172]
SP1 (Transcription factor Sp1) induces transcription of FXR2 [ExTRI, FANTOM4, TRRUST, DoRothEA confidence A; PMID 16886907]
hsa-miR-877 targets the mRNA of FXR2 [miRecords; PMID 21914725]
hsa-miR-877* targets the mRNA of FXR2 [miRecords; PMID 21914725]
Binding partners, no direction known: AMOTL2 [HPRD, SPIKE; PMID 16189514, 16713569]; AP1M1 [HPRD, HuRI, IntAct, SPIKE; PMID 16189514, 25416956, 32296183, 16713569]; AP2M1 [HINT, HPRD, IntAct, SPIKE; PMID 34133714, 16189514, 31515488, 16713569]; ARL6IP1 [HPRD, IntAct, SPIKE; PMID 16189514, 19060904, 16713569]; BYSL [HuRI, IntAct; PMID 25416956, 32296183]; C10orf62 [HPRD, IntAct; PMID 16189514, 25416956]; CALCOCO2 [HPRD, SPIKE; PMID 16189514]; CAPRIN1 [HINT, IntAct; PMID 35271311, 21653829]; CBS [HPRD, IntAct, SPIKE; PMID 16189514, 21653829, 31515488, 16713569]; CCDC33 [HPRD, SPIKE; PMID 16189514]; CCDC85B [HPRD, SPIKE; PMID 16189514]; CDKL3 [HuRI, IntAct; PMID 25416956, 31515488, 32296183]; COIL [HPRD, SPIKE; PMID 16713569]; CYFIP2 [HPRD, SPIKE; PMID 11438699, 16713569]; DPPA2 [HPRD, SPIKE; PMID 16189514, 16713569]; EIF4G1 [HINT, HuRI; PMID 23974796]; FBP1 [HPRD, SPIKE; PMID 16189514, 16713569]; FMR1 [HuRI, IntAct; PMID 24722188, 32296183]; FMR1 [HINT, HPRD, IntAct, Lit-BM-17, SPIKE; PMID 30217970, 33961781, 7489725, 8668200, 10567518, 21653829, 24722188, 24778252, 16713569]; FTH1 [HPRD, IntAct, SPIKE; PMID 16189514, 21653829, 31515488, 16713569]; FXR1 [HINT, HPRD, IntAct, Lit-BM-17; PMID 33961781, 7489725, 8668200, 21653829, 24778252]; FXR2 [HINT, HPRD, IntAct, Lit-BM-17; PMID 21446998, 7489725, 16189514, 25416956]; GKAP1 [HPRD, SPIKE; PMID 16189514, 16713569]; HNRNPC [HPRD, SPIKE; PMID 16189514, 16713569]; KCNRG [HPRD, SPIKE; PMID 16189514, 16713569]; KCTD4 [HPRD, SPIKE; PMID 16189514, 16713569]; KIAA1217 [HPRD, SPIKE; PMID 16189514, 16713569]; KRT20 [HPRD, SPIKE; PMID 16189514, 16713569]; LCMT1 [HPRD, InnateDB, SPIKE; PMID 16189514, 16713569]; LCP2 [HuRI, IntAct; PMID 25416956, 31515488, 32296183]
Binding partners, no direction known: LDOC1 [HPRD, IntAct, SPIKE; PMID 16189514, 19060904, 16713569]; MBIP [HPRD, IntAct, SPIKE; PMID 16189514, 19060904, 16713569]; MCRS1 [HPRD, HuRI, IntAct, SPIKE; PMID 16189514, 32296183, 16713569]; MEAF6 [HPRD, IntAct, SPIKE; PMID 16189514, 19060904]; MFAP1 [HuRI, IntAct; PMID 25416956, 32296183]; MMTAG2 [HuRI, IntAct; PMID 25416956, 32296183]; NCK2 [HPRD, SPIKE; PMID 16189514, 16713569]; NECAB2 [HPRD, SPIKE; PMID 16189514, 16713569]; NME1 [IntAct, SPIKE; PMID 19060904, 21653829, 31515488]; NONO [HPRD, SPIKE; PMID 16189514, 16713569]; NT5C2 [HPRD, IntAct, SPIKE; PMID 16189514, 19060904, 16713569]; PAICS [HPRD, IntAct, SPIKE; PMID 16189514, 19060904, 21653829, 16713569]; PCBD1 [HPRD, IntAct, SPIKE; PMID 16189514, 20211142, 25416956, 31515488, 16713569]; PRAM1 [HuRI, IntAct; PMID 25416956, 31515488, 32296183]; PSME3 [HPRD, SPIKE; PMID 16189514, 16713569]; RABAC1 [HPRD, IntAct, SPIKE; PMID 16189514, 19060904, 16713569]; RALYL [HPRD, SPIKE; PMID 16189514]; RBBP8 [HPRD, SPIKE; PMID 16189514, 16713569]; RBMX [HPRD, SPIKE; PMID 16189514, 16713569]; RBPMS [HPRD, SPIKE; PMID 16189514, 16713569]; RPIA [HPRD, SPIKE; PMID 16189514, 16713569]; RTN3 [HPRD, SPIKE; PMID 16189514, 16713569]; RTN4 [HPRD, SPIKE; PMID 16189514, 16713569]; SNAP23 [HPRD, SPIKE; PMID 16189514, 16713569]; SRPK2 [HINT, IntAct; PMID 32707033, 34133714, 25416956]; SYT6 [HuRI, IntAct; PMID 25416956, 32296183]; SYTL4 [HuRI, IntAct; PMID 25416956, 32296183]; THAP1 [HPRD, SPIKE; PMID 16189514, 16713569]; TNNT1 [HPRD, SPIKE; PMID 16189514, 16713569]; TRAF2 [HPRD, SPIKE; PMID 16189514, 16713569]
Binding partners, no direction known: TRIM29 [HPRD, SPIKE; PMID 16189514, 16713569]; TRIM37 [HPRD, SPIKE; PMID 16189514, 16713569]; TSC22D4 [HPRD, SPIKE; PMID 16189514, 16713569]; UBAP2L [HINT, HuRI, IntAct; PMID 37059803, 32296183]; YES1 [HuRI, IntAct; PMID 25416956, 32296183]; ZMAT2 [HuRI, IntAct; PMID 25416956, 32296183]; ZNF451 [HPRD, SPIKE; PMID 16189514, 16713569]; ZNRD2 [HPRD, SPIKE; PMID 16189514, 16713569]

Intercellular roles and location: intracellular